U 69593
Rattus norvegicus, Comparative Toxicogenomics Database, MeSH C045444

U 69593 binds to protein:
- Oprd1, Oprk1, Oprm1 (PMID 7562497)

Interactions in context:
- U 69593 binds to and results in increased activity of OPRK1 protein (PMID 15456805)
- [U 69593 binds to and results in increased activity of OPRK1 protein] inhibits the reaction [Cocaine affects the abundance of Dopamine] (PMID 11113311)
- U 69593 inhibits the reaction [Dextroamphetamine results in increased expression of PDYN mRNA] (PMID 11532335)
- U 69593 inhibits the reaction [Dextroamphetamine results in increased expression of PENK mRNA] (PMID 11532335)
- U 69593 inhibits the reaction [Dextroamphetamine results in increased expression of TAC1 mRNA] (PMID 11532335)

Effects on cell and tissue processes:
- Morphine inhibits the reaction [U 69593 results in decreased dopamine biosynthetic process], in Nucleus Accumbens (PMID 24008352)
- norbinaltorphimine inhibits the reaction [U 69593 results in decreased dopamine biosynthetic process], in Nucleus Accumbens (PMID 24008352)
- U 69593 results in decreased dopamine biosynthetic process, in Nucleus Accumbens (PMID 24008352)
- U 69593 results in increased positive regulation of urine volume, in Urine (PMID 8968362)
